ACTA1: pathway-derived functional interactions
Reactome functional interaction network. Organism: Homo sapiens.

ACTA1 is acted on by [activation] CASP3, CFL1, DIAPH1, GSN.
ACTA1 is acted on by [catalysis, same complex, shared input] CTNNB1.
ACTA1 is acted on by [catalysis, same complex] ARPC5.
ACTA1 is acted on by [catalysis] ADAM17, ARPC4, MMP1, MMP13, MMP14, MMP15, MMP16, MMP19, MMP2, MMP20, MMP21, MMP23B, MMP24, MMP25, MMP27, MMP7, MMP8, MMP9, NFATC1, NFATC2, NFATC3, NFATC4, RAC1, RHOG, RHOJ, RHOQ.
ACTA1 is acted on by [expression control] CTCF, EGR1, EP300.
ACTA1 is functionally linked, without direction, to [same complex, shared input] ACTN1, AP2A1, AP2A2, CDH1, CDH10, CDH11, CDH12, CDH13, CDH15, CDH16, CDH17, CDH18, CDH19, CDH20, CDH22, CDH23, CDH24, CDH3, CDH4, CDH5, CDH6, CDH7, CDH8, CDH9, CDHR1, CDHR2, CELSR1, CELSR2, CELSR3, DCHS1, FAT1, FAT2, HIP1, HTT, MYH1, MYH10, MYH11, MYH13, MYH14, MYH2, MYH3, MYH4, MYH6, MYH7, MYH7B, MYH8, MYH9, PCDH1, PCDH10, PCDH11X, PCDH11Y, PCDH12, PCDH15, PCDH20, PCDH7, PCDH8, PCDH9, PCDHA1, PCDHA10, PCDHA11, PCDHA12, PCDHA13, PCDHA2, PCDHA3, PCDHA4, PCDHA5, PCDHA6, PCDHA7, PCDHA8, PCDHA9, PCDHAC1, PCDHAC2, PCDHB1, PCDHB10, PCDHB11, PCDHB12, PCDHB13, PCDHB14, PCDHB15, PCDHB16, PCDHB2, PCDHB3, PCDHB4, PCDHB5, PCDHB6, PCDHB7, PCDHB8, PCDHGA1, PCDHGA10, PCDHGA11, PCDHGA12, PCDHGA2, PCDHGA3, PCDHGA5, PCDHGA6, PCDHGA7, PCDHGA8, PCDHGB1, PCDHGB2, PCDHGB4, PCDHGB6, PCDHGB7, PCDHGC3, PCDHGC4, PCDHGC5.
ACTA1 is functionally linked, without direction, to [same complex] ACTN3, ARPC1A, ARPC1B, ARPC5L, CTNNA1, CTNNA2, JUP, MRTFA.